Regulon: MET18 regulon
Species: Saccharomyces cerevisiae S288c
Database: YEASTRACT+
Systematic name: YIL128W
Product: Met18p
Targets: 223 genes: 0 with DNA binding evidence, 223 with expression evidence, 0 with both
Sign: positive means that the factor raises the gene's expression

Microarray analysis - WT vs TF Deletion (indirect evidence; Reimand 2010, PMID 20385592). Strain BY4741; S288C; R1158. Condition: Standard YPD conditions Dataset ewxtracted from The Longhorn Array Database (LAD). Transcription factor gene deletion. Genes negatively regulated (41):
PHO5, PHO89, HEM25, CYK3, LUC7, PHM6, SNX41, PHO8, AFG3, VTC1, MIG1, CWH41, MUP1, SLX9, YJL193W, TRK1, LSB6, AVT1, FAT3, YKL177W, NNK1, RPL14A, EMP46, YLR140W, YLR279W,
RSO55, YLR302C, ATG39, YLR365W, SEC59, MSS1, SPC24, BOR1, YOR008C-A, YOR072W, LEE1, MRX11, BDH2, GPB2, GAL10, CHS2

Microarray analysis - WT vs TF Deletion (indirect evidence; Reimand 2010, PMID 20385592). Strain BY4741; S288C; R1158. Condition: Standard YPD conditions Dataset ewxtracted from The Longhorn Array Database (LAD). Transcription factor gene deletion. Genes positively regulated (182):
OPY1, ARL1, TYR1, GPX2, PEX34, TRM8, RDI1, RPL13A, SIR2, NAT1, BMH2, ACL4, HMO1, UME6, CFT1, MRPL35, FCF1, SBE2, YDR514C, RAD23, YEL008W, SMB1, UBC6, YER152C, OXA1,
RPN11, SIP2, MCY1, DPC29, YGR127W, LSB1, YGR137W, CLC1, ZPR1, YGR219W, NOP19, IMA1, SBP1, AIM17, OSH7, LEU5, NEM1, ARD1, YCK1, CRP1, PPX1, MLP2, ASG1, PRM5, KTR7,
TIM44, PRI1, DSN1, SFH5, IRC9, LSM1, MRX12, CAL4, IME1, BAT2, YRA2, ADD66, RPT1, MRP8, MRPL31, VPH2, SBA1, SFK1, MRT4, OSH6, YLL037W, HIF1, SED5, SPC3, HRT3,
ICT1, SRN2, TOS4, PWP1, RSA3, YLR225C, ADY4, DCS1, NNT1, YHC1, YLR345W, SSQ1, BER1, MAG2, RPS1A, ERO1, YML119W, CTK3, GIM5, UTP14, RPS1B, ERG6, GIS4, VRL1, ADI1,
MRPL3, MCM1, SAM37, LAF1, GAT2, SIP5, DDR48, YMR173W-A, SSO2, GYL1, ERG8, ORA1, RNH1, RNA1, ABZ2, RIM21, YNL266W, PDR17, DSL1, RPA49, YNL234W, IGO1, YAF9, MIC27, OCA1,
END3, MKS1, FKH2, COG5, BOP3, VPS27, SEC12, BUD17, ZNG1, PET494, BRX1, TSR4, EXO1, CKB2, YOR041C, WHI2, DBP5, STD1, ETT1, LPL1, SGO1, CDC21, UFE1, SKI7, PTC5,
YOR105W, BFR1, NPT1, RCN2, HRK1, PRO2, TYE7, MSC6, CUB1, APM1, BBP1, YPL245W, SSO1, CBP3, PRM4, SEN54, GCR1, YPL071C, RGL1, TIM50, KTR6, YFS1, SUV3, SWI1, SEC8,
BRR1, ARO7, LTP1, AQY1, SYN8, NUP60, MRX18
